MNXR183904: aryl-alcohol dehydrogenase (NADP(+))

Reaction: an aromatic aldehyde + NADPH = NADP(+) + Aromatic-Primary-Alcohols
Not balanced or not checked.
Compounds:
- an aromatic aldehyde (MNXM5058; chebi:33855), CHO*, charge 0, SMILES [*]C=O
- NADPH (MNXM738702; chebi:57783), C21H26N7O17P3, charge -4, SMILES NC(=O)C1=CN([C@@H]2O[C@H](COP(=O)([O-])OP(=O)([O-])OC[C@H]3O[C@@H](N4C=NC5=C4N=CN=C5N)[C@H](OP(=O)([O-])[O-])[C@@H]3O)[C@@H](O)[C@H]2O)C=CC1
- NADP(+) (MNXM5; chebi:58349), C21H25N7O17P3, charge -3, SMILES NC(=O)C1=CC=C[N+]([C@@H]2O[C@H](COP(=O)([O-])OP(=O)([O-])OC[C@H]3O[C@@H](N4C=NC5=C4N=CN=C5N)[C@H](OP(=O)([O-])[O-])[C@@H]3O)[C@@H](O)[C@H]2O)=C1
- Aromatic-Primary-Alcohols (MNXM730358; seedM:cpd22395), CH3O*, charge 0, SMILES [*]C([H])([H])O[H]
EC numbers: 1.1.1.91 (aryl-alcohol dehydrogenase (NADP(+)))

The same reaction in each source database:
- ModelSEED rxn41192: NADP + Aromatic-Primary-Alcohols = NADPH + H+ + Aryl-Aldehyde
